Grin3a (MGI:MGI:1933206)
Organism: Mus musculus
Type: Gene Ontology causal activity model

Annotated activities:
- Grin3a has NMDA glutamate receptor activity; input Grin1 [physical interaction: PMID 9620802]
- Grin3a has NMDA glutamate receptor activity [mutant phenotype: PMID 14507892]
- Grin3a has calcium channel activity [direct assay: PMID 9620802]
- Grin3a acts causally upstream of or within calcium ion transport [mutant phenotype: PMID 14507892]
- Grin3a acts causally upstream of or within prepulse inhibition [mutant phenotype: PMID 15866554]
- Grin3a acts causally upstream of or within dendrite development [mutant phenotype: PMID 9620802]
- Grin3a has protein binding; input Grin1 [physical interaction: PMID 9620802]
Other statements:
- Grin3a (located in neuronal cell body) [direct assay: PMID 14507892]
- Grin3a (located in postsynaptic membrane) [direct assay: PMID 9620802]